Increase, RBC congestion in liver leads to N/A, Methemoglobinemia, decreased hemoglobin, hematocrit, red blood cell number
Key event relationship 272, AOP-Wiki
Upstream event: Increase, RBC congestion in liver
Downstream event: N/A, Methemoglobinemia, decreased hemoglobin, hematocrit, red blood cell number

Part of:
- Oxidation of iron in hemoglobin leading to hematotoxicity (AOP 31)